MNXR134660: reaction in the MetaNetX namespace

Reaction: 7 malonyl-CoA + 5 methylmalonyl-CoA + (2S)-2-methylbutanoyl-CoA = 12 CO2 + 6,8a-Seco-6,8a-deoxy-5-oxoavermectin ''1a'' aglycone + 13 CoA
Not balanced or not checked.
Compounds:
- malonyl-CoA (MNXM1106093; chebi:57384), C24H33N7O19P3S, charge -5, SMILES CC(C)(COP(=O)([O-])OP(=O)([O-])OC[C@H]1O[C@@H](N2C=NC3=C2N=CN=C3N)[C@H](O)[C@@H]1OP(=O)([O-])[O-])[C@@H](O)C(=O)NCCC(=O)NCCSC(=O)CC(=O)[O-]
- methylmalonyl-CoA (MNXM1107905; chebi:59916), C25H35N7O19P3S, charge -5, SMILES CC(C(=O)[O-])C(=O)SCCNC(=O)CCNC(=O)[C@H](O)C(C)(C)COP(=O)([O-])OP(=O)([O-])OC[C@H]1O[C@@H](N2C=NC3=C2N=CN=C3N)[C@H](O)[C@@H]1OP(=O)([O-])[O-]
- (2S)-2-methylbutanoyl-CoA (MNXM1364163; chebi:88166), C26H40N7O17P3S, charge -4, SMILES CC[C@H](C)C(=O)SCCNC(=O)CCNC(=O)[C@H](O)C(C)(C)COP(=O)([O-])OP(=O)([O-])OC[C@H]1O[C@@H](N2C=NC3=C2N=CN=C3N)[C@H](O)[C@@H]1OP(=O)([O-])[O-]
- CO2 (MNXM13; chebi:16526), CO2, charge 0, SMILES O=C=O
- 6,8a-Seco-6,8a-deoxy-5-oxoavermectin ''1a'' aglycone (MNXM6943; chebi:190261), C34H48O7, charge 0, SMILES CCC(C)[C@H]1O[C@]2(C=C[C@@H]1C)C[C@@H]1C[C@@H](C/C=C(\C)[C@@H](O)[C@@H](C)/C=C/C=C(\C)[C@]3(O)CC(=O)C(C)=C[C@H]3C(=O)O1)O2
- CoA (MNXM727276; chebi:57287), C21H32N7O16P3S, charge -4, SMILES CC(C)(COP(=O)([O-])OP(=O)([O-])OC[C@H]1O[C@@H](N2C=NC3=C2N=CN=C3N)[C@H](O)[C@@H]1OP(=O)([O-])[O-])[C@@H](O)C(=O)NCCC(=O)NCCS

The same reaction in each source database:
- ModelSEED rxn04342: 7 Malonyl-CoA + 2-Methylbutyryl-CoA + 5 Methylmalonyl-CoA = 13 CoA + 12 CO2 + 6,8a-Seco-6,8a-deoxy-5-oxoavermectin ''1a'' aglycone
